isocitric acid
Macaca fascicularis, Comparative Toxicogenomics Database, MeSH C034219

Effects on cell and tissue processes:
- [Moxifloxacin inhibits the reaction [[Sodium Lactate co-treated with Pyruvates] results in increased gluconeogenesis]] which results in decreased abundance of isocitric acid, in Hepatocytes, Cells, Cultured (PMID 32004540)
